Pathway: pyridoxal 5'-phosphate biosynthesis
Organism: Haemophilus influenzae (strain 86-028NP)

Class: Cofactor biosynthesis

Member: Pyridoxal 5'-phosphate synthase subunit PdxS, gene pdxS (NTHI1950), UniProt Q4QJU5, EC 4.3.3.6
  aldehydo-D-ribose 5-phosphate + D-glyceraldehyde 3-phosphate + L-glutamine = pyridoxal 5'-phosphate + L-glutamate + phosphate + 3 H2O + H(+) [RHEA:31507]
  Evidence for the pathway: by sequence model
Member: Pyridoxal 5'-phosphate synthase subunit PdxT, gene pdxT (NTHI1951), UniProt Q4QJU4, EC 4.3.3.6, 3.5.1.2
  aldehydo-D-ribose 5-phosphate + D-glyceraldehyde 3-phosphate + L-glutamine = pyridoxal 5'-phosphate + L-glutamate + phosphate + 3 H2O + H(+) [RHEA:31507]
  L-glutamine + H2O = L-glutamate + NH4(+) [RHEA:15889]
  Function: Catalyzes the hydrolysis of glutamine to glutamate and ammonia as part of the biosynthesis of pyridoxal 5'-phosphate. The resulting ammonia molecule is channeled to the active site of PdxS.
  Evidence for the pathway: by sequence model
